Lsr (MGI:MGI:1927471)
Organism: Mus musculus
Type: Gene Ontology causal activity model

Annotated activities:
- PR:000049782 acts causally upstream of or within protein localization to tricellular tight junction (input Marveld2) [direct assay: PMID 24889144]
- Lsr has protein binding; input Mapk8 [physical interaction: PMID 24889144]
Other statements:
- Lsr (located in tricellular tight junction) [direct assay: PMID 24889144]